# Clavulanic acid
KEGG compound C06662
Also called: Clavulanate

Properties
  Formula: C8H9NO5
  Exact mass: 199.0481
  Mol weight: 199.16

Reactions
  Clavulanate-9-aldehyde + NADPH + H+ <=> Clavulanic acid + NADP+ (R05471)

Pathways
  Clavulanic acid biosynthesis (map00331)
  Metabolic pathways (map01100)
  Biosynthesis of secondary metabolites (map01110)
  Penicillins (map07011)

Classification
  Compounds with biological roles > Antibiotics > beta-Lactams > Clavams

Comment
  Same as: D07711

Cross-references
  CAS: 58001-44-8
  PubChem: 8887
  ChEBI: 48947
  KNApSAcK: C00018091
  PDB-CCD: J01[PDBj]
  NIKKAJI: J14.640D
